flagellar protein FlaG
KEGG ortholog K06603
Symbol: flaG

[Functional classification]
KEGG Orthology (KO) > Brite Hierarchies > Protein families: signaling and cellular processes > Bacterial motility proteins
Bacterial motility proteins > Flagellar system > Flagellar assembly proteins > Others

[Genes in model organisms]
Bacillus subtilis subsp. subtilis 168: yvyC
Pseudomonas aeruginosa PAO1: PA1093

[Cross-references]
COG: COG1334
